Organism: not recorded
EC: 2.4.2.12
Copies in the complex: 2

## Reactions catalysed
Niacinamide + Phosphoribosyl pyrophosphate <=> Nicotinamide ribotide + Pyrophosphate

Enzyme or complex: Nicotinamide phosphoribosyltransferase (nampt, UniProt Q6NRZ2)